L-alpha-Amino-gamma-oxalylaminobutyric acid
KEGG compound C08266

[Properties]
* Formula: C6H10N2O5
* Exact mass: 190.0590
* Mol weight: 190.15

[Cross-references]
* CAS: 66592-71-0
* PubChem: 10465
* ChEBI: 6329
* KNApSAcK: C00001338
* J-GLOBAL: J2.765.509B
